Nuclear receptor coactivator 3 (gene NCOA3, UniProt Q9Y6Q9, HMDBP00026, locus 20q12); also called ACTR, AIB-1, Amplified in breast cancer 1 protein, CBP-interacting protein, Class E basic helix-loop-helix protein 42, NCoA-3, RAC-3, Receptor-associated coactivator 3, SRC-3, Steroid receptor coactivator protein 3, TRAM-1, Thyroid hormone receptor activator molecule 1, bHLHe42, pCIP

Organism: Homo sapiens
Type: enzyme
EC: 2.3.1.48
Location: Nucleus; Cytoplasm
General function: Involved in transcription coactivator activity
Specific function: Nuclear receptor coactivator that directly binds nuclear receptors and stimulates the transcriptional activities in a hormone-dependent fashion. Plays a central role in creating a multisubunit coactivator complex, which probably acts via remodeling of chromatin. Involved in the coactivation of different nuclear receptors, such as for steroids (GR and ER), retinoids (RARs and RXRs), thyroid hormone (TRs), vitamin D3 (VDR) and prostanoids (PPARs). Displays histone acetyltransferase activity. Also involved in the coactivation of the NF-kappa-B pathway via its interaction with the NFKB1 subunit. Interacts with PSMB9.
Domains: DUF1518 (PF07469), Nuc_rec_co-act (PF08815), PAS (PF00989), SRC-1 (PF08832)

Reactions:
Acetyl-CoA+[histone] = Coenzyme A+acetyl-[histone] (experimental data)

Associated metabolites:
Vitamin D3; Acetyl-CoA; Coenzyme A

Gene Ontology:
Biological process: small molecule metabolic process; cellular lipid metabolic process; transcription, DNA-dependent; developmental growth; positive regulation of transcription from RNA polymerase II promoter; positive regulation of keratinocyte differentiation; positive regulation of intracellular estrogen receptor signaling pathway; positive regulation of sequence-specific DNA binding transcription factor activity; multicellular organism growth; androgen receptor signaling pathway; mammary gland branching involved in thelarche; receptor transactivation; vagina development
Cellular component: cytoplasm; Golgi apparatus; nucleoplasm
Component: organelle; membrane-bounded organelle; intracellular membrane-bounded organelle; nucleus
Function: binding; transcription coactivator activity; protein binding; transcription factor binding; transcription cofactor activity; molecular transducer activity; signal transducer activity; receptor binding; hormone receptor binding; nuclear hormone receptor binding; transcription regulator activity
Molecular function: signal transducer activity; transcription coactivator activity; chromatin binding; ligand-dependent nuclear receptor transcription coactivator activity; histone acetyltransferase activity; androgen receptor binding; thyroid hormone receptor binding
Process: biological regulation; regulation of biological process; regulation of metabolic process; regulation of macromolecule metabolic process; regulation of gene expression; regulation of transcription; regulation of transcription, dna-dependent; regulation of cellular process; signal transduction

References:
PMID 15489334, PMID 19608861, PMID 18669648, PMID 19690332, PMID 15302935, PMID 19413330, PMID 10490106, PMID 11971985, PMID 9346901, PMID 9267036, PMID 9252329, PMID 9238002, PMID 11780052, PMID 9727751, PMID 11094166, PMID 12917342, PMID 15698540, PMID 16957778, PMID 16964243, PMID 17998543